Organism: Homo sapiens
Category: Drug Action

Compounds and other labels in the diagram:
Phentolamine

Pathway: Phentolamine Drug Metabolism Action Pathway (SMP0143136, PW144804)